KDM4B (lysine demethylase 4B)
Homo sapiens, CollecTRI2

Regulator class: candidate transcription cofactor
Content: signed links from curated resources and from text mining of abstracts (ExTRI2); counts in brackets are statements of an increase or a decrease

Activated targets (54):
- AKT1 (AKT serine/threonine kinase 1): ExTRI2 (2 up, 0 down); PMID 31931846
- AR (androgen receptor): ExTRI2, TRRUST, SIGNOR (6 up, 0 down); PMID 23435229, 26397136, 34335964, 31647098, 32617978
- BCL2 (BCL2 apoptosis regulator): ExTRI2; PMID 22890720, 24957706
- CCNA1 (cyclin A1): ExTRI2, TRRUST; PMID 20682797, 23046878
- CCNB1 (cyclin B1): ExTRI2; PMID 30266942, 38093312
- CCND1 (cyclin D1): ExTRI2, TRRUST (2 up, 0 down); PMID 20682797, 21445275, 24481461
- CDC25C (cell division cycle 25C): ExTRI2; PMID 22722334
- CDC45 (cell division cycle 45): ExTRI2; PMID 22722334
- CDK6 (cyclin dependent kinase 6): ExTRI2; PMID 21930796, 33917420
- CEBPA (CCAAT enhancer binding protein alpha): ExTRI2 (4 up, 0 down); PMID 28060835
- CEBPB (CCAAT enhancer binding protein beta): ExTRI2; PMID 36165916
- CRP (C-reactive protein): ExTRI2; PMID 26519613
- CTNNB1 (catenin beta 1): ExTRI2; PMID 24481461
- CXCL12 (C-X-C motif chemokine ligand 12): ExTRI2; PMID 36773117
- CXCL8 (C-X-C motif chemokine ligand 8): ExTRI2; PMID 30683841
- DLX1 (distal-less homeobox 1): ExTRI2; PMID 22770241
- DLX2 (distal-less homeobox 2): ExTRI2; PMID 24756434
- DLX5 (distal-less homeobox 5): ExTRI2 (4 up, 0 down); PMID 30503866, 35728620, 32856377
- ESR1 (estrogen receptor 1): ExTRI2, TRRUST; PMID 23723241, 31390833
- FGF2 (fibroblast growth factor 2): ExTRI2 (2 up, 0 down); PMID 25636512
- GATA3 (GATA binding protein 3): ExTRI2; PMID 23723241
- GINS1 (GINS complex subunit 1): ExTRI2; PMID 22722334
- HAX1 (HCLS1 associated protein X-1): ExTRI2 (2 up, 0 down); PMID 27506941
- HIF1A (hypoxia inducible factor 1 subunit alpha): ExTRI2; PMID 36174675
- ICAM1 (intercellular adhesion molecule 1): ExTRI2 (2 up, 0 down); PMID 28327608, 26519613
- IL1A (interleukin 1 alpha): ExTRI2; PMID 26519613
- IL1B (interleukin 1 beta): ExTRI2; PMID 22890720
- IL2 (interleukin 2): ExTRI2; PMID 22890720
- IL6 (interleukin 6): ExTRI2; PMID 26519613
- ITGAV (integrin subunit alpha V): ExTRI2; PMID 30683841
- LDHA (lactate dehydrogenase A): ExTRI2; PMID 34335964
- MAP1LC3B (microtubule associated protein 1 light chain 3 beta): ExTRI2; PMID 32483417
- MCM3 (minichromosome maintenance complex component 3): ExTRI2; PMID 22722334
- MIR181D (microRNA 181d): ExTRI2; PMID 38093312
- MMP9 (matrix metallopeptidase 9): ExTRI2; PMID 33909202
- MYB (MYB proto-oncogene, transcription factor): ExTRI2; PMID 21445275
- MYC (MYC proto-oncogene, bHLH transcription factor): ExTRI2 (7 up, 0 down); PMID 26397136, 21445275, 38093312, 24481461, 32617978
- MYOD1 (myogenic differentiation 1): ExTRI2 (2 up, 0 down); PMID 25534856
- MYOG (myogenin): ExTRI2; PMID 25534856
- NANOG (Nanog homeobox): ExTRI2; PMID 32684087
- NOTCH1 (notch receptor 1): ExTRI2; PMID 22890720
- PLK1 (polo like kinase 1): ExTRI2 (2 up, 0 down); PMID 30266942, 26364928, 33588776
- PODXL (podocalyxin like): ExTRI2 (2 up, 0 down); PMID 30049497
- PPARG (peroxisome proliferator activated receptor gamma): ExTRI2 (8 up, 0 down); PMID 28060835, 30214048
- PTGS2 (prostaglandin-endoperoxide synthase 2): ExTRI2; PMID 27232941
- RELA (RELA proto-oncogene, NF-kB subunit): ExTRI2; PMID 22890720, 26519613
- RHOJ (ras homolog family member J): ExTRI2 (3 up, 0 down); PMID 34249900
- SLC2A1 (solute carrier family 2 member 1): ExTRI2 (3 up, 0 down); PMID 31931846, 28945223
- SOX9 (SRY-box transcription factor 9): ExTRI2 (2 up, 0 down); PMID 26485430
- SULF1 (sulfatase 1): ExTRI2; PMID 34360851
- VCAM1 (vascular cell adhesion molecule 1): ExTRI2 (2 up, 0 down); PMID 28327608, 26519613
- VEGFA (vascular endothelial growth factor A): ExTRI2 (2 up, 0 down); PMID 32938217, 36773117
- VIM (vimentin): ExTRI2; PMID 24077348
- ZEB1 (zinc finger E-box binding homeobox 1): ExTRI2; PMID 26511091

Repressed targets (18):
- BBC3 (BCL2 binding component 3): ExTRI2, SIGNOR (0 up, 7 down); PMID 28073943
- CASP3 (caspase 3): ExTRI2; PMID 33909202
- CD274 (CD274 molecule): ExTRI2; PMID 33732698
- CDKN1A (cyclin dependent kinase inhibitor 1A): ExTRI2, SIGNOR (0 up, 6 down); PMID 28073943, 22133676
- CDKN2A (cyclin dependent kinase inhibitor 2A): ExTRI2; PMID 26341139
- DDIT3 (DNA damage inducible transcript 3): ExTRI2; PMID 24957706
- HOXC4 (homeobox C4): ExTRI2; PMID 33732698
- HSPA5 (heat shock protein family A (Hsp70) member 5): ExTRI2; PMID 24957706
- KDM1A (lysine demethylase 1A): ExTRI2; PMID 29927684
- LCN2 (lipocalin 2): ExTRI2; PMID 27869162
- LOXL2 (lysyl oxidase like 2): ExTRI2; PMID 27869162
- PDGFB (platelet derived growth factor subunit B): ExTRI2; PMID 27869162
- PHGDH (phosphoglycerate dehydrogenase): ExTRI2 (0 up, 2 down); PMID 37249813
- RUNX2 (RUNX family transcription factor 2): ExTRI2; PMID 36217382, 30981888
- STAT3 (signal transducer and activator of transcription 3): ExTRI2 (1 up, 1 down); PMID 33909202, 24473398
- TFEB (transcription factor EB): ExTRI2; PMID 33706682
- TP53 (tumor protein p53): ExTRI2; PMID 22133676
- TP53I3 (tumor protein p53 inducible protein 3): ExTRI2, SIGNOR (0 up, 5 down); PMID 28073943

Targets with no sign in the literature, given a positive sign by the database's default rules (13):
- MMP1 (matrix metallopeptidase 1): ExTRI2; PMID 30683841
- ACTA2 (actin alpha 2, smooth muscle): ExTRI2; PMID 36773117
- NOS2 (nitric oxide synthase 2): ExTRI2; PMID 22890720
- CCNA2 (cyclin A2): ExTRI2; PMID 33917420
- PPARGC1A (PPARG coactivator 1 alpha): ExTRI2; PMID 29844188
- PECAM1 (platelet and endothelial cell adhesion molecule 1): ExTRI2; PMID 36773117
- CDKN1B (cyclin dependent kinase inhibitor 1B): ExTRI2; PMID 26397136
- FOXA1 (forkhead box A1): ExTRI2; PMID 23723241
- PCNA (proliferating cell nuclear antigen): ExTRI2; PMID 36725273
- ENO1 (enolase 1): ExTRI2; PMID 34335964
- TGFB1 (transforming growth factor beta 1): ExTRI2; PMID 22890720
- PPARA (peroxisome proliferator activated receptor alpha): ExTRI2; PMID 29844188
- WEE1 (WEE1 G2 checkpoint kinase): ExTRI2, TRRUST; PMID 20682797
